Pathway figure: Human arginine metabolism and availability in the human body
Paper: Arginine at the host-pathogen interface. Brooke E. Ryan, et al. Infect Immun. 2025 Aug;93(8). PMC12341379, F1
Automatic matches of the figure's words to Homo sapiens gene names (unchecked): OTC, GLS, OAT, ASL

Caption: Overview of human arginine metabolism and availability in the human body. (A) Schematic representation of the human arginine synthesis pathway. Glutamine (Gln) is converted to glutamate (Glu), which is further processed to pyrroline-5-carboxylate (P5C). P5C is transformed into ornithine, which then is synthesized into citrulline. Citrulline goes into circulation and enters the kidneys where it is transformed to arginine. Key intermediates are shown in the context of the urea cycle. (B) Diagram depicting arginine availability in the human body, emphasizing its key sources and distribution. The intestinal-renal axis facilitates citrulline production in the intestines and conversion to arginine in the kidneys. Protein turnover contributes to endogenous arginine supply, while plasma circulation distributes arginine systemically. GLS = glutaminase; P5CS = pyrroline-5-carboxylate synthase; POX = proline oxidase; OAT = ornithine aminotransferase; OTC = ornithine transcarbamylase; ASS = argininosuccinate synthase; ASL = argininosuccinate lyase; ARG = arginase; NOS = nitric oxide synthase
